A human disease entry

Genes
- SLC34A3 (solute carrier family 34 member 3)

Pathways
- Parathyroid hormone synthesis, secretion and action (hsa04928)
- Mineral absorption (hsa04978)

This disease is Hereditary hypophophatemic rickets with hypercalciuria.
KEGG disease H02138
Category: Inherited metabolic disorder

Hereditary hypophosphatemic rickets with hypercalciuria (HHRH) is a rare autosomal recessive disorder that is characterized by reduced renal phosphate reabsorption, hypophosphatemia, and rickets. Patients present with hypercalciuria due to increased serum 1, 25-dihydroxyvitamin D levels and increased intestinal calcium absorption. HHRH is caused by mutations in the sodium-phosphate cotransporter gene SLC34A3.

Parent group
- Hypophosphatemic rickets

Classification
- Human diseases in ICD-11 classification > 05 Endocrine, nutritional or metabolic diseases > Metabolic disorders > Disorders of metabolite absorption or transport > 5C64  Disorders of mineral absorption or transport

Cross-references
- ICD-11: 5C64.3
- MeSH: C562793
- OMIM: 241530

References
- Bergwitz C et al. SLC34A3 mutations in patients with hereditary hypophosphatemic rickets with hypercalciuria predict a key role for the sodium-phosphate cotransporter NaPi-IIc in maintaining phosphate homeostasis. Am J Hum Genet 78:179-92 (2006) doi:10.1086/499409
- Lorenz-Depiereux B et al. Hereditary hypophosphatemic rickets with hypercalciuria is caused by mutations in the sodium-phosphate cotransporter gene SLC34A3. Am J Hum Genet 78:193-201 (2006) doi:10.1086/499410
